Rac2 (MGI:MGI:97846)
GO-CAM causal activity model. Organism: Mus musculus.

Annotated activities:
- Rac2 has GTPase activity [direct assay: PMID 15249579]
- Rac2 acts causally upstream of or within actin cytoskeleton organization [direct assay: PMID 12176888]
- Rac2 acts causally upstream of or within G protein-coupled receptor signaling pathway (occurs in neutrophil) [genetic interaction: PMID 21178006]
- Rac2 acts causally upstream of or within chemotaxis [direct assay: PMID 12176888]
- Rac2 acts causally upstream of or within positive regulation of cell population proliferation [mutant phenotype: PMID 11435472]
- Rac2 acts causally upstream of or within cell projection assembly [direct assay: PMID 12176888]
Other statements:
- Rac2 (located in cytoplasm) [direct assay: PMID 12176888]
- Rac2 (located in membrane) [direct assay: PMID 12176888]
- Rac2 (located in nuclear envelope) [direct assay: PMID 12176888]